MNXR180243: TR_met282_c_p

Reaction: 3'-phosphoadenylyl selenate (MNXM1103360) [side 1] = 3'-phosphoadenylyl selenate (MNXM1103360) [side 2]
Mass and charge balanced. Transport between compartments.
Compounds:
- 3'-phosphoadenylyl selenate (MNXM1103360; chebi:28450), C10H15N5O13P2Se, charge 0, SMILES NC1=NC=NC2=C1N=CN2[C@@H]1O[C@H](COP(=O)(O)O[Se](=O)(=O)O)[C@@H](OP(=O)(O)O)[C@H]1O

The same reaction in each source database:
- ModelSEED rxn32957 (TR_met282_c_p): 3'-Phosphoadenylylselenate [inside] = 3'-Phosphoadenylylselenate [outside]
